EC 3.2.1.23: beta-galactosidase (BRENDA) (part 14 of 15)
Reaction: beta-D-galactopyranosyl-(1-4)-beta-D-galactopyranosyl-(1-6)-beta-D-galactopyranosyl-(1-3)-beta-D-galactopyranose + 3 H2O = 4 beta-D-galactopyranose

Holmes, M.L.; Dyall-Smith, M.L. Sequence and expression of a halobacterial beta-galactosidase gene (2000), Mol. Microbiol., 36, 114-122.
Organisms: Haloferax lucentense, Haloferax lucentense DSM 14919
Protein: bgaH (P94804) [Haloferax lucentense, Haloferax lucentense DSM 14919]
Expression: up-regulated (glucose or glycerol, alone or in combination with galactose, gives an intermediate level of expression (6%) and peptone-containing media give very low levels (2%). The difference between the lowest and highest levels of activity is about 120fold) [Haloferax lucentense]
Cloning: the bgaH gene is engineered into a halobacterial plasmid vector and introduced into Haloferax volcanii, transformants are shown to express the enzyme [Haloferax lucentense]
Names used: BgaH [Haloferax lucentense]

Jochems, P.; Mueller, T.; Satyawali, Y.; Diels, L.; Dejonghe, W.; Hanefeld, U. Active site titration of immobilized beta-galactosidase for the determination of active enzymes (2014), Biochem. Eng. J., 93, 137-141.
Organisms: Kluyveromyces lactis
Natural substrates and products: lactose + H2O -> D-glucose + D-galactose
Substrates and products: 2-nitrophenyl beta-D-galactopyranoside + H2O -> 2-nitrophenol + beta-D-galactose
Inhibitors (-): 2,4-dinitrophenyl 2-deoxy-2-fluoro-beta-D-galactopyranoside
Molecular weight: 119000 Da (gel filtration)
Names used: lactase

Orosz, A.; Fekete, E.; Flipphi, M.; Karaffa, L. Metabolism of D-galactose is dispensable for the induction of the beta-galactosidase (bgaD) and lactose permease (lacpA) genes in Aspergillus nidulans (2014), FEMS Microbiol. Lett., 359, 19-25.
Organisms: Aspergillus nidulans, Aspergillus nidulans R21
Natural substrates and products: lactose + H2O -> D-glucose + D-galactose [Aspergillus nidulans, Aspergillus nidulans R21]
Substrates and products: 4-nitrophenyl beta-D-galactopyranoside + H2O -> 4-nitrophenol + beta-D-galactose [Aspergillus nidulans, Aspergillus nidulans R21]; 5-bromo-4-chloro-3-indolyl-beta-D-galactopyranoside + H2O -> ? [Aspergillus nidulans, Aspergillus nidulans R21]
Expression: enzyme transcription is not induced by galactitol [Aspergillus nidulans]; up-regulated (enzyme expression is induced by D-galactose) [Aspergillus nidulans]
Source tissue: mycelium [Aspergillus nidulans]
Names used: bgaD [Aspergillus nidulans]

Hwang, B.Y.; Pan, J.G.; Kim, B.G.; Kim, J.H. Functional display of active tetrameric beta-galactosidase using Bacillus subtilis spore display system (2013), J. Nanosci. Nanotechnol., 13, 2313-2319.
Organisms: Bacillus subtilis
Subunits: tetramer

Tang, Y.; Zhang, X.; Yin, Y.; Hardwidge, P.R.; Fang, W. Streptococcus suis type 2 SSU0587 protein is a beta-galactosidase that contributes to bacterial adhesion but not to virulence in mice (2014), J. Vet. Med. Sci., 76, 1055-1059.
Organisms: Streptococcus suis
Protein: serotype 2, isolate JX081101
Substrates and products: 2-nitrophenyl beta-D-galactopyranoside + H2O -> 2-nitrophenol + beta-D-galactose
Function: malfunction (deleting SSU0587 from clinical Streptococcus suis type 2 isolate JX081101 causes a loss of both beta-galactosidase activity and adherence to microvascular endothelial cells); physiological function (the enzyme contributes to bacterial adhesion but not to virulence in mice)
Names used: SSU0587

Seddigh, S.; Darabi, M. Comprehensive analysis of beta-galactosidase protein in plants based on Arabidopsis thaliana (2014), Turk. J. Biol., 38, 140-150.
Organisms: Actinidia deliciosa var. deliciosa, Asparagus officinalis, Brassica oleracea, Capsicum annuum, Carica papaya, Cicer arietinum, Citrus medica, Citrus sinensis, Coffea arabica, Cucumis melo var. cantalupo, Dianthus caryophyllus, Diospyros kaki, Drosophila melanogaster, Escherichia coli, Eutrema halophilum, Ficus carica, Fragaria chiloensis, Fragaria x ananassa, Glycine max, Gossypium barbadense, Gossypium herbaceum subsp. africanum, Gossypium hirsutum, Gossypium raimondii, Homo sapiens, Hordeum vulgare, Hymenaea courbaril, Linum usitatissimum, Lupinus angustifolius, Malus domestica, Mangifera indica, Medicago truncatula, Mus musculus, Musa acuminata, Narcissus pseudonarcissus, Nicotiana tabacum, Oryza sativa Japonica Group, Persea americana, Petunia x hybrida, Physcomitrium patens, Picea sitchensis, Populus trichocarpa, Prunus armeniaca, Prunus persica, Prunus salicina, Pyrus communis, Raphanus sativus, Ricinus communis, Sandersonia aurantiaca, Selaginella moellendorffii, Solanum lycopersicum, Sorghum bicolor, Trifolium pratense, Triticum monococcum, Vigna radiata, Vitis vinifera, Zea mays, Ziziphus jujuba, Arabidopsis thaliana
Protein: BGAL14 (F4JUE3) [Arabidopsis thaliana]
Natural substrates and products: a beta-D-galactoside + H2O -> D-galactose + an alcohol [Drosophila melanogaster, Asparagus officinalis, Mus musculus, Escherichia coli, Homo sapiens, Hordeum vulgare, Zea mays, Nicotiana tabacum, Glycine max, Cicer arietinum, Ricinus communis, Vigna radiata, Solanum lycopersicum, Capsicum annuum, Raphanus sativus, Sorghum bicolor, Brassica oleracea, Narcissus pseudonarcissus, Gossypium hirsutum, Petunia x hybrida, Citrus sinensis, Persea americana, Linum usitatissimum, Physcomitrium patens, Lupinus angustifolius, Carica papaya, Fragaria x ananassa, Dianthus caryophyllus, Prunus armeniaca, Prunus persica, Malus domestica, Trifolium pratense, Musa acuminata, Ficus carica, Pyrus communis, Vitis vinifera, Triticum monococcum, Mangifera indica, Coffea arabica, Populus trichocarpa, Medicago truncatula, Citrus medica, Gossypium barbadense, Diospyros kaki, Hymenaea courbaril, Oryza sativa Japonica Group, Picea sitchensis, Cucumis melo var. cantalupo, Selaginella moellendorffii, Fragaria chiloensis, Actinidia deliciosa var. deliciosa, Gossypium raimondii, Eutrema halophilum, Prunus salicina, Gossypium herbaceum subsp. africanum, Sandersonia aurantiaca, Arabidopsis thaliana, Ziziphus jujuba]
Subunits: x * 119544, calculated from amino acid sequence [Arabidopsis thaliana]
Molecular weight: 119544 Da (x * 119544, calculated from amino acid sequence) [Arabidopsis thaliana]
pI: 7.1 (calculated from amino acid sequence) [Arabidopsis thaliana]
Names used: betagal [Drosophila melanogaster, Asparagus officinalis, Mus musculus, Escherichia coli, Homo sapiens, Hordeum vulgare, Zea mays, Nicotiana tabacum, Glycine max, Cicer arietinum, Ricinus communis, Vigna radiata, Solanum lycopersicum, Capsicum annuum, Raphanus sativus, Sorghum bicolor, Brassica oleracea, Narcissus pseudonarcissus, Gossypium hirsutum, Petunia x hybrida, Citrus sinensis, Persea americana, Linum usitatissimum, Physcomitrium patens, Lupinus angustifolius, Carica papaya, Fragaria x ananassa, Dianthus caryophyllus, Prunus armeniaca, Prunus persica, Malus domestica, Trifolium pratense, Musa acuminata, Ficus carica, Pyrus communis, Vitis vinifera, Triticum monococcum, Mangifera indica, Coffea arabica, Populus trichocarpa, Medicago truncatula, Citrus medica, Gossypium barbadense, Diospyros kaki, Hymenaea courbaril, Oryza sativa Japonica Group, Picea sitchensis, Cucumis melo var. cantalupo, Selaginella moellendorffii, Fragaria chiloensis, Actinidia deliciosa var. deliciosa, Gossypium raimondii, Eutrema halophilum, Prunus salicina, Gossypium herbaceum subsp. africanum, Sandersonia aurantiaca, Arabidopsis thaliana, Ziziphus jujuba]

Maheshwari, R.; Bharadwaj, G.; Bhat, M.K. Thermophilic fungi: their physiology and enzymes (2000), Microbiol. Mol. Biol. Rev., 64, 461-488.
Organisms: Thermomyces lanuginosus
Substrates and products: lactose + H2O -> D-glucose + D-galactose
KM: 18.2 mM for lactose (pH and temperature not specified in the publication)
Molecular weight: 75000 Da
Thermal stability: 56 °C (stable for less than 1 h)

Nakkharat, P.; Haltrich, D. Lactose hydrolysis and formation of galactooligosaccharides by a novel immobilized beta-galactosidase from the thermophilic fungus Talaromyces thermophilus (2006), Appl. Biochem. Biotechnol., 129-132, 215-225 .
Organisms: Thermomyces dupontii, Thermomyces dupontii CBS 236.58
Substrates and products: 2-nitrophenyl beta-D-galactoside + H2O -> 2-nitrophenol + beta-D-galactose [Thermomyces dupontii, Thermomyces dupontii CBS 236.58]; lactose + H2O -> D-galactose + D-glucose [Thermomyces dupontii, Thermomyces dupontii CBS 236.58]
Inhibitors (-): D-galactose [Thermomyces dupontii]; D-glucose [Thermomyces dupontii]
Ki: 58 mM for D-glucose (immobilized enzyme, pH 6.5, 40°C) [Thermomyces dupontii]; 66 mM for D-glucose (native enzyme, pH 6.5, 40°C) [Thermomyces dupontii]; 251 mM for D-galactose (immobilized enzyme, 2-nitrophenyl beta-D-galactoside, pH 6.5, 40°C) [Thermomyces dupontii]; 355 mM for D-galactose (immobilized enzyme, substrate lactose, pH 6.5, 40°C) [Thermomyces dupontii]; 370 mM for D-galactose (native enzyme, substrate 2-nitrophenyl beta-D-galactoside, pH 6.5, 40°C) [Thermomyces dupontii]; 420 mM for D-galactose (native enzyme, substrate lactose, pH 6.5, 40°C) [Thermomyces dupontii]
KM: 11 mM for 2-nitrophenyl beta-D-galactoside (immobilized enzyme, pH 6.5, 40°C) [Thermomyces dupontii]; 19 mM for lactose (native enzyme, pH 6.5, 40°C) [Thermomyces dupontii]; 21 mM for lactose (immobilized enzyme, pH 6.5, 40°C) [Thermomyces dupontii]; 35 mM for 2-nitrophenyl beta-D-galactoside (native enzyme, pH 6.5, 40°C) [Thermomyces dupontii]
pH optimum: 5.5 (native enzyme, substrate lactose) [Thermomyces dupontii]; 6 (immobilized enzyme, and native enzyme with substrate 2-nitrophenyl beta-D-galactoside) [Thermomyces dupontii]
Temperature optimum: 45 °C (native enzyme, substrate 2-nitrophenyl beta-D-galactoside) [Thermomyces dupontii]; 50 °C (immobilized enzyme, substrate 2-nitrophenyl beta-D-galactoside) [Thermomyces dupontii]; 50 °C (native enzyme, substrate lactose) [Thermomyces dupontii]; 60 °C (immobilized enzyme, substrate lactose) [Thermomyces dupontii]
Thermal stability: 50 °C (half-life 8 h for native enzyme, 27 h for immobilized enzyme, respectively) [Thermomyces dupontii]
Application: synthesis (immobilization by covalent attachment onto Eupergit C with a binding efficiency of 95%. Immobilization increases both activity and stability at higher pH values and temperature but does not significantly change kinetic parameters for the substrate lactose. The immobilized enzyme shows a strong transgalactosylation reaction, resulting in the formation of galactooligosaccharides. The maximum yield of 34% galactooligosaccharides is obtained when the degree of lactose conversion is roughly 80%) [Thermomyces dupontii]

Kelly, C.; OMahony, M.; Fogarty, W. A novel thermostable extracellular beta-galactosidase of Paecilomyces varioti (1988), Appl. Microbiol. Biotechnol., 27, 383-388 .
Organisms: Paecilomyces variotii
Substrates and products: 2-nitrophenyl beta-D-galactopyranoside + H2O -> 2-nitrophenol + D-galactopyranose; 2-nitrophenyl beta-D-glucopyranoside + H2O -> 2-nitrophenol + D-glucopyranoside; 4-nitrophenyl beta-D-galactopyranoside + H2O -> 4-nitrophenol + D-galactopyranose; cellobiose + H2O -> 2 D-glucose (41.7% of the activtiy with lactose); gentiobiose + H2O -> 2 beta-D-glucose (reaction of EC 3.2.1.21, 14.3% of the activtiy with lactose); lactose + H2O -> D-galactose + D-glucose
Inhibitors (-): Ba2+ (10 mM, 72% residual activity); Cu2+ (10 mM, 72% residual activity); D-glucono-delta-lactone (mixed type inhibition); Fe2+ (10 mM, 80% residual activity); Hg2+ (10 mM, no residual activity); not inhibitory: D-glucose at 0.5 mM, D-galactose at 20 mM; Ni2+ (10 mM, 72% residual activity); p-hydroxymercuribenzoate (1 mM, no residual activity)
KM: 64 mM for lactose (pH 3.5, 40°C)
Specific activity: 1410 µmol/min/mg (substrate lactose, pH 3.5, 40°C)
Expression: up-regulated (submerged fermentation leads to levels of 73.8 units/ml at 72 h)
Localisation: extracellular
Subunits: monomer (1 * 94000, SDS-PAGE)
Molecular weight: 94000 Da (gel filtration)
pH optimum: 3.5
Temperature optimum: 50 °C
pI: 4.1 (isoelectric focusing)
Thermal stability: 60 °C (3 h, presence of 4% lactose, 95% residual activity)

Jensen, T.; Pogrebnyakov, I.; Falkenberg, K.; Redl, S.; Nielsen, A. Application of the thermostable beta-galactosidase, BgaB, from Geobacillus stearothermophilus as a versatile reporter under anaerobic and aerobic conditions (2017), AMB Express, 7, 169 .
Organisms: Geobacillus stearothermophilus
pH optimum: 6.4
Temperature optimum: 70 °C
Application: analysis (enzyme functions both as a marker, promoting colony color development in the presence of a lactose analogue S-gal, and as a reporter enabling quantitative measurement by a simple colorimetric assay. The combination of BgaB expressed from promoters of varying strength with S-gal produces distinct black colonies in aerobic and anaerobic conditions at temperatures ranging from 37 to 60°C, being an advantage over the conventional beta-galactosidase (LacZ) and substrate X-gal. The system allows for construction and measurement of expression levels of a library in just 4 days)
Names used: BgaB

Dutra Rosolen, M.; Gennari, A.; Volpato, G.; de Souza, C. Biocatalytic characterization of Aspergillus oryzae beta-galactosidase immobilized on functionalized multi-walled carbon nanotubes (2017), Biocatal. Biotransform., 35, 260-268 .
Organisms: Aspergillus oryzae
Application: synthesis (immobilization of enzyme on functionalized multi-walled carbon nanotubes. Acid functionalization using H2SO4/HNO3 is the most effivcient method. Enzyme maintains 51% of initial activity after 90 days at 4°C and more than 90% of initial activity up to the 4th recycle)

Soares, L.N.; Falleiros, L.; Cabral, B.; Fischer, J.; Guidini, C.; Cardoso, V.; De Resende, M.; Ribeiro, E. Improvement of recovered activity and stability of the aspergillus oryzae beta-galactosidase immobilized on duolite A568 by combination of immobilization methods (2017), Chem. Ind. Chem. Eng. Q., 23, 495-506 .
Organisms: Aspergillus oryzae
Source tissue: commercial preparation
Application: synthesis (immobilization and stabilization of beta-galactosidase on Duolite A568 using a combination of physical adsorption, incubation at pH 9.0 and cross-linking with glutaraldehyde leads to a 44% increase in enzymatic activity as compared with a two-step immobilization process (adsorption and cross-linking). The immobilized enzyme presents a good thermal stability at temperatures around 50°C, and very good pH stability in the range from 1.5 to 9.0)

Liao, X.; Huang, J.; Zhou, Q.; Guo, L.; Lin, J.; You, L.; Liu, S.; Yang, J. Designing of a novel beta-galactosidase for production of functional oligosaccharides (2017), Eur. Food Res. Technol., 243, 979-986 .
Organisms: Lactiplantibacillus plantarum, Lactiplantibacillus plantarum FMNP01
Substrates and products: 2-nitrophenyl beta-D-galactopyranoside + H2O -> 2-nitrophenol + beta-D-galactopyranose [Lactiplantibacillus plantarum, Lactiplantibacillus plantarum FMNP01]; in the presence of lactose and fructose, wild-type forms two transfer products during transgalactosylation. With mutant FMNP01Gal-2, four transfer products are observed [Lactiplantibacillus plantarum, Lactiplantibacillus plantarum FMNP01]
KM: 2.87 mM for 2-nitrophenyl beta-D-galactopyranoside (mutant FMNP01Gal-2, pH 6.5, 40°C) [Lactiplantibacillus plantarum]; 6.68 mM for 2-nitrophenyl beta-D-galactopyranoside (wild-type, pH 6.5, 40°C) [Lactiplantibacillus plantarum]
kcat: 22.5 s-1 for 2-nitrophenyl beta-D-galactopyranoside (wild-type, pH 6.5, 40°C) [Lactiplantibacillus plantarum]; 62.7 s-1 for 2-nitrophenyl beta-D-galactopyranoside (mutant FMNP01Gal-2, pH 6.5, 40°C) [Lactiplantibacillus plantarum]
kcat/KM: 3.36 mM-1 s-1 for 2-nitrophenyl beta-D-galactopyranoside (wild-type, pH 6.5, 40°C) [Lactiplantibacillus plantarum]; 21.84 mM-1 s-1 for 2-nitrophenyl beta-D-galactopyranoside (mutant FMNP01Gal-2, pH 6.5, 40°C) [Lactiplantibacillus plantarum]
Specific activity: 0.96 µmol/min/mg (wild-type, pH 6.5, 40°C) [Lactiplantibacillus plantarum]; 2.62 µmol/min/mg (mutant FMNP01Gal-2, pH 6.5, 40°C) [Lactiplantibacillus plantarum]
Variants: introduction of a second catalytic domain A to give mutant FMNP01Gal-2. Mutant shows almost 3fold increase in specific activity [Lactiplantibacillus plantarum]
Subunits: x * 75200, wild-type, x * 88220, mutant FMNP01Gal-2, calculated [Lactiplantibacillus plantarum]
pH optimum: 7 [Lactiplantibacillus plantarum]
Temperature optimum: 40 °C [Lactiplantibacillus plantarum]
Thermal stability: 50 °C (4 h, 88% residual activity) [Lactiplantibacillus plantarum]
Cloning: expression in Escherichia coli [Lactiplantibacillus plantarum]

Santibanez, L.; Fernandez-Arrojo, L.; Guerrero, C.; Plou, F.; Illanes, A. Removal of lactose in crude galacto-oligosaccharides by beta-galactosidase from Kluyveromyces lactis (2016), J. Mol. Catal. B, 133, 85-91 .
Organisms: Kluyveromyces lactis
Source tissue: commercial preparation
Application: degradation (evaluation of different commercial soluble beta-galactosidases for removal of the residual lactose in crude galactooligosaccharides. Best enzyme tested is lactase NL, with a hydrolytic activity of 286 IU/mg and a half-life of 9 h at 35°C in the presence of 1 mM Mn2+. The best reaction conditions are 35°C, 50% initial carbohydrate concentration and 135 IU/g, leading to 70% reduction of lactose in raw galactooligosaccharides, with an increase of 48% in monosaccharides and of 30% in galactooligosaccharides)

Ban, Q.; Han, Y.; Meng, K.; Hou, Y.; He, Y.; Rao, J. Characterization of beta-galactosidase genes involved in persimmon growth and fruit ripening and in response to propylene and 1-methylcyclopropene (2016), J. Plant Growth Regul., 35, 1025-1035 .
Organisms: Diospyros kaki
Protein: A0A158VV53, A0A158VVY1, A0A158W0A4, A0A161AXN3 (A0A158VV53: isoform Gal1; A0A158VVY1: isoform Gal2; A0A158W0A4: isoform Gal3; A0A161AXN3: isoform Gal4)
Expression: down-regulated (expression of isoform GAL1 is suppressed by 1-methylcyclopropene treratment); presence of ethylene has little effect on the transcription of isoform GAL2; presence of ethylene has little effect on the transcription of isoform GAL3; presence of ethylene has little effect on the transcription of isoform GAL4; up-regulated (expression of isoform GAL1 is positively regulated by ethylene, and propylene treatment)
Source tissue: fruit (accumulation of isoform GAL1 is relatively low during fruit growth but significantly increases throughout fruit ripening); fruit (isoform Gal3 displays very low levels of expression in both growing fruit and postharvest fruit); fruit (isoform Gal4 displays very low levels of expression in both growing fruit and postharvest fruit); fruit (isoform mRNA levels are the highest at the early phase of fruit growth and decrease towards fruit maturity); leaf (predominantly expressed in the leaf and stem); stem (predominantly expressed in the leaf and stem)
Names used: GAL1; Gal2; Gal3; Gal4

Vera, C.; Guerrero, C.; Wilson, L.; Illanes, A. Synthesis of propyl-beta-D-galactoside with free and immobilized beta-galactosidase from Aspergillus oryzae (2017), Process Biochem., 53, 162-171 .
Organisms: Aspergillus oryzae
Source tissue: commercial preparation
Application: synthesis (synthesis of propyl-beta-galactoside using immobilized beta-galactosidase in glyoxyl-agarose. Reaction yield increases twofold with the glyoxyl-agarose derivative, and after ten sequential batches, the efficiency is 115% higher than obtained with the free enzyme. Enzyme immobilization favors product recovery, and avoids browning reactions. Propyl-beta-galactoside can be recovered with a purity above 99%)

Duan, X.; Hu, S.; Qi, X.; Gu, Z.; Wu, J. Optimal extracellular production of recombinant Bacillus circulans beta-galactosidase in Escherichia coli BL21(DE3) (2017), Process Biochem., 53, 17-24 .
Organisms: Niallia circulans
Protein: bga (E5RWQ2)
Localisation: extracellular
Cloning: expression in Escherichia coli
Application: synthesis (Optimal extracellular beta-galactosidase activity in recombinant Escherichia coli is observed when induction is initiated when the optical density at 600 nm reaches 40, when expression is induced at 37°C; and lactose is added at a constant feeding rate of 1.0 g/l/h. The extracellular activity reaches 220.0 U/ml, which represents 65.0% of the total beta-galactosidase activity expressed)
Names used: BGA

Zaak, H.; Sassi, M.; Fernandez-Lafuente, R. A new heterofunctional amino-vinyl sulfone support to immobilize enzymes Application to the stabilization of beta-galactosidase from Aspergillus oryzae (2018), Process Biochem., 64, 200-205 .
Organisms: Aspergillus oryzae
Source tissue: commercial preparation
Application: synthesis (immobilization of enzyme on aminovinylsulfone. The enzyme is immobilized at moderate ion strength at pH values from 5.0 to 9.0 via ion exchange on aminovinylsulfone support. 50-80% of the initial activity and a stabilization factor of around 8-15 can be obtained)

Mahdian, S.; Karimi, E.; Tanipour, M.; Parizadeh, S.; Ghayour-Mobarhan, M.; Bazaz, M.; Mashkani, B. Expression of a functional cold active beta-galactosidase from Planococcus sp-L4 in Pichia pastoris (2016), Protein Expr. Purif., 125, 19-25 .
Organisms: Planococcus sp. L4
Protein: bgaP (Q09HN2)
Substrates and products: 2-nitrophenyl beta-D-galactopyranoside + H2O -> 2-nitrophenol + beta-D-galactopyranose
Source tissue: culture fluid
Subunits: x * 75000, SDS-PAGE, recombinant BGalP-cMyc-His fusion protein
pH optimum: 6.5
Temperature optimum: 55 °C
Thermal stability: 55 °C (rapid deactivation above)
Cloning: expression in Pichia pastoris
Names used: BgAP

Kim, Y.; Yeom, S.; Oh, D. Reduction of galactose inhibition via the mutation of beta-galactosidase from Caldicellulosiruptor saccharolyticus for lactose hydrolysis (2011), Biotechnol. Lett., 33, 353-358 .
Organisms: Caldicellulosiruptor saccharolyticus
Protein: Csac_1018 (A4XI97)
Substrates and products: 4-nitrophenyl beta-D-galactopyranoside + H2O -> 4-nitrophenol + beta-D-galactopyranose
Inhibitors (-): D-galactose (30 g galactose/l. The wild-type enzyme exhibits 13% remaining activity relative to the activity observed in the absence of galactose. The Y281A and E359A mutants exhibit no activity and the S41A, I44A, N149A, W319A, and H362A mutants in the presence of galactose exhibit remaining activity below 30%. The F349A, R111A, and W187A mutant enzymes in the presence of galactose show remaining activity of 65, 46, and 44%, respectively)
Ki: 12 mM for D-galactose (pH 6.0, 80°C, wild-type enzyme); 70 mM for D-galactose (pH 6.0, 80°C, mutant enzyme F349V); 147 mM for D-galactose (pH 6.0, 80°C, mutant enzyme F349L); 156 mM for D-galactose (pH 6.0, 80°C, mutant enzyme F349A); 160 mM for D-galactose (pH 6.0, 80°C, mutant enzyme F349S)
Variants: E359A (30 g galactose/l. The wild-type enzyme exhibits 13% remaining activity relative to the activity observed in the absence of galactose. The E359A mutant exhibits no activity); F349A (30 g galactose/l. The wild-type enzyme exhibits 13% remaining activity relative to the activity observed in the absence of galactose. The F349A, R111A, and W187A mutant enzyme in the presence of galactose shows remaining activity of 65%); F349S (mutant exhibits the highest activity in the presence of galactose relative to the activity measured in the absence of galactose among the tested mutant enzymes at position 349. The Ki-value for galactose of the F349S mutant (160 mM), which is 13fold that of the wild-type enzyme, is the highest among the reported values of beta-galactosidase. The wild-type enzyme hydrolyzes 62% of 100 g lactose/l with the addition of 30 g galactose/l, whereas the F349S mutant hydrolyzes more than 99%); H362A (30 g galactose/l. The wild-type enzyme exhibits 13% remaining activity relative to the activity observed in the absence of galactose. The H362A mutant in the presence of galactose exhibits remaining activity below 30%); I44A (30 g galactose/l. The wild-type enzyme exhibits 13% remaining activity relative to the activity observed in the absence of galactose. The I44A mutant in the presence of galactose exhibits remaining activity below 30%); N149A (30 g galactose/l. The wild-type enzyme exhibits 13% remaining activity relative to the activity observed in the absence of galactose. The N149A mutant in the presence of galactose exhibits remaining activity below 30%); R111A (30 g galactose/l. The wild-type enzyme exhibits 13% remaining activity relative to the activity observed in the absence of galactose. The F349A, R111A, and W187A mutant enzyme in the presence of galactose shows remaining activity of 46%); S41A (30 g galactose/l. The wild-type enzyme exhibits 13% remaining activity relative to the activity observed in the absence of galactose. The S41A mutant in the presence of galactose exhibits remaining activity below 30%); W187A (30 g galactose/l. The wild-type enzyme exhibits 13% remaining activity relative to the activity observed in the absence of galactose. The F349A, R111A, and W187A mutant enzyme in the presence of galactose shows remaining activity of 44%); W319A (30 g galactose/l. The wild-type enzyme exhibits 13% remaining activity relative to the activity observed in the absence of galactose. The W319A mutant in the presence of galactose exhibits remaining activity below 30%); Y281A (30 g galactose/l. The wild-type enzyme exhibits 13% remaining activity relative to the activity observed in the absence of galactose. The Y281A mutant exhibits no activity)
Molecular weight: 80000 Da
Temperature optimum: 80 °C (assay at)
Cloning: expressed in Escherichia coli ER2566

Matsuzawa, T.; Yaoi, K. Screening, identification, and characterization of a novel saccharide-stimulated beta-glycosidase from a soil metagenomic library (2017), Appl. Microbiol. Biotechnol., 101, 633-646 .
Organisms: uncultured microorganism
Protein: A0A1E1FFN6
Substrates and products: 4-nitrophenyl alpha-D-glucopyranoside + H2O -> 4-nitrophenol + alpha-D-glucopyranose (7.4% of the activity with 4-nitrophenyl beta-D-galactopyranoside); 4-nitrophenyl beta-D-fucopyranoside + H2O -> 4-nitrophenol + beta-D-fucopyranose (75% of the activity with 4-nitrophenyl beta-D-galactopyranoside); 4-nitrophenyl beta-D-galactopyranoside + H2O -> 4-nitrophenol + beta-D-galactopyranose; 4-nitrophenyl beta-D-glucopyranoside + H2O -> 4-nitrophenol + beta-D-glucopyranose (71% of the activity with 4-nitrophenyl beta-D-galactopyranoside); 4-nitrophenyl beta-D-xylopyranoside + H2O -> 4-nitrophenol + beta-D-xylopyranose (11% of the activity with 4-nitrophenyl beta-D-galactopyranoside); cellobiose + H2O -> 2 beta-D-glucose; laminaribiose + H2O -> 2 beta-D-glucose; sophorose + H2O -> alpha-D-glucose + beta-D-glucose
KM: 0.47 mM for 4-nitrophenyl beta-D-fucopyranoside (pH 6.0, 60°C, without additive); 0.49 mM for 4-nitrophenyl beta-D-glucopyranoside (pH 6.0, 60°C, without additive); 0.65 mM for 4-nitrophenyl beta-D-fucopyranoside (pH 6.0, 60°C, additive: 250 mM D-galactose); 0.77 mM for 4-nitrophenyl beta-D-glucopyranoside (pH 6.0, 60°C, additive: 25 mM cellobiose); 0.83 mM for 4-nitrophenyl beta-D-glucopyranoside (pH 6.0, 60°C, additive: 250 mM D-galactose); 0.98 mM for 4-nitrophenyl beta-D-fucopyranoside (pH 6.0, 60°C, additive: 25 mM cellobiose); 1.3 mM for 4-nitrophenyl beta-D-fucopyranoside (pH 6.0, 60°C, additive: 250 mM D-xylose); 2.22 mM for 4-nitrophenyl beta-D-glucopyranoside (pH 6.0, 60°C, additive: 250 mM D-xylose); 2.43 mM for 4-nitrophenyl beta-D-glucopyranoside (pH 6.0, 60°C, additive: 250 mM D-glucose); 3.93 mM for 4-nitrophenyl beta-D-fucopyranoside (pH 6.0, 60°C, additive: 250 mM D-glucose); 6.18 mM for 4-nitrophenyl beta-D-galactopyranoside (pH 6.0, 60°C, additive: 250 mM D-galactose); 7.44 mM for 4-nitrophenyl beta-D-galactopyranoside (pH 6.0, 60°C, additive: 25 mM cellobiose); 7.65 mM for 4-nitrophenyl beta-D-galactopyranoside (pH 6.0, 60°C, without additive); 8.21 mM for 4-nitrophenyl beta-D-galactopyranoside (pH 6.0, 60°C, additive: 250 mM D-xylose); 13.3 mM for 4-nitrophenyl beta-D-galactopyranoside (pH 6.0, 60°C, additive: 250 mM D-glucose)
kcat: 31.2 s-1 for 4-nitrophenyl beta-D-glucopyranoside (pH 6.0, 60°C, without additive); 34.8 s-1 for 4-nitrophenyl beta-D-fucopyranoside (pH 6.0, 60°C, without additive); 91.1 s-1 for 4-nitrophenyl beta-D-glucopyranoside (pH 6.0, 60°C, additive: 25 mM cellobiose); 95.6 s-1 for 4-nitrophenyl beta-D-galactopyranoside (pH 6.0, 60°C, without additive); 108 s-1 for 4-nitrophenyl beta-D-glucopyranoside (pH 6.0, 60°C, additive: 250 mM D-galactose); 117 s-1 for 4-nitrophenyl beta-D-fucopyranoside (pH 6.0, 60°C, additive: 250 mM D-galactose); 128 s-1 for 4-nitrophenyl beta-D-galactopyranoside (pH 6.0, 60°C, additive: 250 mM D-galactose); 129 s-1 for 4-nitrophenyl beta-D-galactopyranoside (pH 6.0, 60°C, additive: 25 mM cellobiose); 142 s-1 for 4-nitrophenyl beta-D-fucopyranoside (pH 6.0, 60°C, additive: 25 mM cellobiose); 187 s-1 for 4-nitrophenyl beta-D-galactopyranoside (pH 6.0, 60°C, additive: 250 mM D-glucose); 197 s-1 for 4-nitrophenyl beta-D-galactopyranoside (pH 6.0, 60°C, additive: 250 mM D-xylose); 236 s-1 for 4-nitrophenyl beta-D-glucopyranoside (pH 6.0, 60°C, additive: 250 mM D-glucose); 286 s-1 for 4-nitrophenyl beta-D-glucopyranoside (pH 6.0, 60°C, additive: 250 mM D-xylose); 486 s-1 for 4-nitrophenyl beta-D-fucopyranoside (pH 6.0, 60°C, additive: 250 mM D-glucose); 600 s-1 for 4-nitrophenyl beta-D-fucopyranoside (pH 6.0, 60°C, additive: 250 mM D-xylose)
kcat/KM: 12.5 mM-1 s-1 for 4-nitrophenyl beta-D-galactopyranoside (pH 6.0, 60°C, without additive); 14 mM-1 s-1 for 4-nitrophenyl beta-D-galactopyranoside (pH 6.0, 60°C, additive: 250 mM D-glucose); 17.3 mM-1 s-1 for 4-nitrophenyl beta-D-galactopyranoside (pH 6.0, 60°C, additive: 25 mM cellobiose); 20.7 mM-1 s-1 for 4-nitrophenyl beta-D-galactopyranoside (pH 6.0, 60°C, additive: 250 mM D-galactose); 24 mM-1 s-1 for 4-nitrophenyl beta-D-galactopyranoside (pH 6.0, 60°C, additive: 250 mM D-xylose); 63.7 mM-1 s-1 for 4-nitrophenyl beta-D-glucopyranoside (pH 6.0, 60°C, without additive); 74.5 mM-1 s-1 for 4-nitrophenyl beta-D-fucopyranoside (pH 6.0, 60°C, without additive); 96.8 mM-1 s-1 for 4-nitrophenyl beta-D-glucopyranoside (pH 6.0, 60°C, additive: 250 mM D-glucose); 118 mM-1 s-1 for 4-nitrophenyl beta-D-glucopyranoside (pH 6.0, 60°C, additive: 25 mM cellobiose); 124 mM-1 s-1 for 4-nitrophenyl beta-D-fucopyranoside (pH 6.0, 60°C, additive: 250 mM D-glucose); 129 mM-1 s-1 for 4-nitrophenyl beta-D-glucopyranoside (pH 6.0, 60°C, additive: 250 mM D-galactose); 129 mM-1 s-1 for 4-nitrophenyl beta-D-glucopyranoside (pH 6.0, 60°C, additive: 250 mM D-xylose); 144 mM-1 s-1 for 4-nitrophenyl beta-D-fucopyranoside (pH 6.0, 60°C, additive: 25 mM cellobiose); 181 mM-1 s-1 for 4-nitrophenyl beta-D-fucopyranoside (pH 6.0, 60°C, additive: 250 mM D-galactose); 463 mM-1 s-1 for 4-nitrophenyl beta-D-fucopyranoside (pH 6.0, 60°C, additive: 250 mM D-xylose)
Specific activity: 2.68 µmol/min/mg (substrate: 4-nitrophenyl alpha-D-glucopyranoside, pH 6.0, 60°C); 4.15 µmol/min/mg (substrate: 4-nitrophenyl beta-D-xylopyranoside, pH 6.0, 60°C); 25.7 µmol/min/mg (substrate: 4-nitrophenyl beta-D-glucopyranoside, pH 6.0, 60°C); 27.2 µmol/min/mg (substrate: 4-nitrophenyl beta-D-fucopyranoside, pH 6.0, 60°C); 36.2 µmol/min/mg (substrate: 4-nitrophenyl beta-D-galactopyranoside, pH 6.0, 60°C)
Cloning: cloned into the pET-28b vector. His-tagged MeBglD2 is expressed in Escherichia coli BL21(DE3) cells
Application: biofuel production (the saccharification yield of rice straw using Trichoderma reesei cellulase is improved by the addition of MeBglD2. These results show that MeBglD2 can be used to improve plant biomass saccharification, because both substrates and products can activate its enzymatic activity)
Names used: MeBglD2 (beta-glucosidase/galactosidase/fucosidase activity, cf. 3.2.1.21 and 3.2.1.38)

Khan, M.; Husain, Q. Safeguarding the catalytic activity and stability of polyaniline chitosan silver nanocomposite bound beta-galactosidase against product inhibitors and structurally related compound (2019), Artif. Cells Nanomed. Biotechnol., 47, 1075-1084 .
Organisms: Aspergillus oryzae
Natural substrates and products: lactose + H2O -> beta-D-glucose + beta-D-galactose
Substrates and products: 2-nitrophenyl beta-D-galactopyranoside + H2O -> 2-nitrophenol + beta-D-galactopyranose
Inhibitors (-): D-galactose (18% residual activity at 5% (w/v) D-galactose); D-glucose; polyaniline chitosan nanocomposite-bound and polyaniline chitosan silver nanocomposite-bound enzymes are more resistant to the exposure caused by the higher concentration of added D-glucose, D-galactose, and vitamin C; vitamin C
Stability: polyaniline chitosan nanocomposite-bound and polyaniline chitosan silver nanocomposite-bound enzymes are more resistant to the exposure caused by the higher concentration of added D-glucose, D-galactose, and vitamin C
Names used: beta-D-galactoside galactohydrolase; betaGS